Organism: Homo sapiens
Source: miRTarBase
Content: experimentally tested microRNA to target interactions; genes are those of the organism named

Repressed targets with strong evidence (2):
- MRTFA (myocardin related transcription factor A): Luciferase reporter assay, Western blotting, Immunohistochemistry (IHC), qRT-PCR; PMID 32464548
- SLC26A6 (solute carrier family 26 member 6): Immunohistochemistry (IHC), Luciferase reporter assay, Western blotting (site GGCUGGGUUAGGAUUUUACAA, AAAGAAUAGAGCCAUCCACAUG); PMID 33772775

Weak evidence from HITS-CLIP, PMID 19536157 (3):
- CAPZA2 (capping actin protein of muscle Z-line subunit alpha 2)
- NUDT7 (nudix hydrolase 7)
- OTUD3 (OTU deubiquitinase 3)

Weak evidence from HITS-CLIP, PMID 23313552 (4):
- SPTY2D1 (SPT2 chromatin protein domain containing 1)
- ATP1B3 (ATPase Na+/K+ transporting subunit beta 3)
- RNF144B (ring finger protein 144B)
- ADM (adrenomedullin)

Weak evidence from HITS-CLIP, PMID 23824327 (8):
BRD4, FAM182B, FSD1L, GIN1, LENG9, NOTCH2NLA, RAB11FIP1, TUBD1

Weak evidence from HITS-CLIP, PMID 27418678 (1):
- SAMD4A (sterile alpha motif domain containing 4A)

Weak evidence from PAR-CLIP, HITS-CLIP, PMID 21572407 (1):
MMADHC

Weak evidence from PAR-CLIP, PMID 20371350 (6):
- BMI1 (BMI1 proto-oncogene, polycomb ring finger)
- COMMD3-BMI1 (COMMD3-BMI1 readthrough)
- IGFBP5 (insulin like growth factor binding protein 5)
- MYL12B (myosin light chain 12B)
- PM20D2 (peptidase M20 domain containing 2)
- SCML2 (Scm polycomb group protein like 2)

Weak evidence from PAR-CLIP, PMID 21572407 (12):
SIKE1, RSL24D1, TJP1, NETO2, C5orf24, RAP1B, ELK4, FOXN2, ZNF460, ERRFI1, FBXW7, NXPE3

Weak evidence from PAR-CLIP, PMID 22012620 (3):
- PTAR1 (protein prenyltransferase alpha subunit repeat containing 1)
- DYRK2 (dual specificity tyrosine phosphorylation regulated kinase 2)
- ACBD7 (acyl-CoA binding domain containing 7)

Weak evidence from PAR-CLIP, PMID 22100165 (7):
CCDC74A CCDC74B GLO1 GNA13 ROCK2 SH3TC2 UBE2K

Weak evidence from PAR-CLIP, PMID 23446348 (11):
- PMAIP1 (phorbol-12-myristate-13-acetate-induced protein 1)
- CERT1 (ceramide transporter 1)
- HOXA10 (homeobox A10)
- HIC2 (HIC ZBTB transcriptional repressor 2)
- MIPOL1 (mirror-image polydactyly 1)
- NRF1 (nuclear respiratory factor 1)
- PGBD4 (piggyBac transposable element derived 4)
- CD226 (CD226 molecule)
- TFDP1 (transcription factor Dp-1)
- H3C10 (H3 clustered histone 10)
- ARRDC2 (arrestin domain containing 2)

Weak evidence from PAR-CLIP, PMID 23592263 (13):
- ALG9 (ALG9 alpha-1,2-mannosyltransferase)
- AP1G1 (adaptor related protein complex 1 subunit gamma 1)
- AZIN1 (antizyme inhibitor 1)
- B2M (beta-2-microglobulin)
- FXR1 (FMR1 autosomal homolog 1)
- FYTTD1 (forty-two-three domain containing 1)
- FZD6 (frizzled class receptor 6)
- PPP2R1B (protein phosphatase 2 scaffold subunit Abeta)
- SHOC2 (SHOC2 leucine rich repeat scaffold protein)
- SOCS1 (suppressor of cytokine signaling 1)
- SPRED1 (sprouty related EVH1 domain containing 1)
- TCIM (transcriptional and immune response regulator)
- ZNF449 (zinc finger protein 449)

Weak evidence from PAR-CLIP, PMID 24398324 (2):
- SYPL1 (synaptophysin like 1)
- THBS1 (thrombospondin 1)

Weak evidence from PAR-CLIP, PMID 26701625 (1):
- SGMS1 (sphingomyelin synthase 1)

Weak evidence from PAR-CLIP, PMID 27292025 (1):
FEM1A

microRNA: hsa-miR-411-3p
